A compound

Properties
* Formula: C21H30O3
* Exact mass: 330.2195
* Mol weight: 330.46

Classification
* Narcotics and psychotropics in Japan [br08308.html] > Narcotics by Cabinet Order Article 1 (163 substances)

Name of this compound: 11-Hydroxytetrahydrocannabinol
KEGG compound C22778
Also called: 11-Hydroxy-delta9-tetrahydrocannabinol; (6aR,10aR)-6a,7,8,10a-Tetrahydro-1-hydroxy-6,6-dimethyl-3-pentyl-6H-dibenzo[b,d]pyran-9-methanol

Cross-references
* CAS: 36557-05-8
* PubChem: 497620133
